Pentose phosphate pathway in Synechococcus sp. (strain ATCC 27144 / PCC 6301 / SAUG 1402/1) (Anacystis nidulans)

Class: Carbohydrate degradation

Sub-pathway: D-ribose 5-phosphate from D-ribulose 5-phosphate (non-oxidative stage)
Step 1 of 1: Ribose-5-phosphate isomerase A, gene rpiA (syc0939_d), UniProt Q5N3J1, EC 5.3.1.6
  aldehydo-D-ribose 5-phosphate = D-ribulose 5-phosphate [RHEA:14657]
  Evidence for the pathway: by sequence model

Sub-pathway: D-glyceraldehyde 3-phosphate and beta-D-fructose 6-phosphate from D-ribose 5-phosphate and D-xylulose 5-phosphate (non-oxidative stage)
Step 2 of 3: Transaldolase, gene tal (syc1803_d), UniProt Q5N127, EC 2.2.1.2
  D-sedoheptulose 7-phosphate + D-glyceraldehyde 3-phosphate = D-erythrose 4-phosphate + beta-D-fructose 6-phosphate [RHEA:17053]
  Location: Cytoplasm
  Function: Transaldolase involved in the non-oxidative phase in the pentose phosphate pathway. Catalyzes the reversible conversion of sedoheptulose-7-phosphate and D-glyceraldehyde 3-phosphate into erythrose-4-phosphate and beta-D-fructose 6-phosphate. Transaldolase is important for the balance of metabolites in the pentose-phosphate pathway.
  Evidence for the pathway: by sequence model
